Pathway: tetrahydrofolate interconversion
Organism: Dinoroseobacter shibae (strain DSM 16493 / NCIMB 14021 / DFL 12)

Class: One-carbon metabolism

Member: Formate--tetrahydrofolate ligase, gene fhs (Dshi_1283), UniProt A8LIR1, EC 6.3.4.3
  (6S)-5,6,7,8-tetrahydrofolate + formate + ATP = (6R)-10-formyltetrahydrofolate + ADP + phosphate [RHEA:20221]
  Evidence for the pathway: by sequence model
Member: Bifunctional protein FolD, gene folD (Dshi_1285), UniProt A8LIR3, EC 1.5.1.5, 3.5.4.9
  (6R)-5,10-methylene-5,6,7,8-tetrahydrofolate + NADP(+) = (6R)-5,10-methenyltetrahydrofolate + NADPH [RHEA:22812]
  (6R)-5,10-methenyltetrahydrofolate + H2O = (6R)-10-formyltetrahydrofolate + H(+) [RHEA:23700]
  Function: Catalyzes the oxidation of 5,10-methylenetetrahydrofolate to 5,10-methenyltetrahydrofolate and then the hydrolysis of 5,10-methenyltetrahydrofolate to 10-formyltetrahydrofolate.
  Evidence for the pathway: by sequence model
